Kinetic measurements of one enzymatic reaction
Escherichia coli: glutamate---cysteine ligase (EC 6.3.2.2), gshA (P0A6X0), gshA (P0A6W9), gshA (Q8X900). Source: Escherichia coli gamma-Glutamylcysteine Synthetase (PMID 11675389).
  forward direction; cofactor Mg2+; recombinant; pH 8.2, 37 °C; concentration(L-Glutamate) 0.025 M, concentration(ATP) 0.01 M, concentration(Mg2+) 0.025 M, Vmax 888.9 ± 15.28 mol s^-1 g^-1, Km(S-Methyl-L-cysteine) 0.0081 ± 0.0005 M
  forward direction; cofactor Mn2+; recombinant; pH 8.2, 37 °C; concentration(ATP) 0.01 M, concentration(Mn2+) 0.01 M, Vmax 32.78 ± 2.5 mol s^-1 g^-1, concentration(L-Glutamate) 0.025 M, Km(S-Methyl-L-cysteine) 0.00032 ± 3e-05 M
Rattus norvegicus: glutamate---cysteine ligase (EC 6.3.2.2).
  forward direction; rate law Michaelis-Menten; pH 8.2, 37 °C; Km(S-Methyl-L-cysteine) 0.00312 M, concentration(L-Glutamate) 0.01 M, Vmax 0.02277 katal g^-1, concentration(S-Methyl-L-cysteine) 0 to 0.01 M, concentration(ATP) 0.005 M

Reaction: ATP + L-Glutamate + S-Methyl-L-cysteine <-> ADP + Phosphate + L-gamma-Glutamyl-S-methyl-L-cysteine (SABIO-RK)